Srp72 (MGI:MGI:1333795)
GO-CAM causal activity model. Organism: Mus musculus.

Annotated activities:
- Srp72 acts causally upstream of or within SRP-dependent cotranslational protein targeting to membrane [PMID 9857079]
Other statements:
- Srp72 (located in nucleolus) [GO_REF:0000008]
- Srp72 (part of signal recognition particle, endoplasmic reticulum targeting) [PMID 9857079]